hsa-miR-1275
Homo sapiens, DIANA-TarBase

Experimentally supported targets (36):
MKNK2, KDM5C, IRF5, EIF3I, MCU, FKBP8, USP49, RNF38, DRC11L, MOB3A, CRTC2, PISD, B2M, SMAD2, GANAB, WBP1L, FRS2, CAPZA1, MLLT6, CDADC1, SH3RF1, E2F7, DVL3, NEDD9, HOMEZ,
BTG2, SACS, KIF1C, FRYL, NF2, ASXL1, THRAP3, SLFN5, TNRC18, PACS1, SLAMF7
